beta-Acetyldigoxin
KEGG drug D07556
Also called: Acetyldigoxin beta isomer; Corotal (TN)

[Properties]
- Formula: C43H66O15
- Exact mass: 822.4402
- Mol weight: 822.97

[Efficacy]
- Cardiotonic

[Targets]
- ATP1A

[Pathways of the targets]
- Cardiac muscle contraction (hsa04260)
- Adrenergic signaling in cardiomyocytes (hsa04261)

[Class]
- Cardiovascular agent
- DG01703  Cardiotonic
- DG01698  Cardiac glycoside
- DG01697  Digitalis cardiac glycoside

[Classification]
- Drug groups > Cardiovascular agent > DG01703  Cardiotonic > DG01698  Cardiac glycoside > DG01697  Digitalis cardiac glycoside
- Target-based classification of drugs > Enzymes > Hydrolases (EC3) > ATPase > ATP1A

[Comment]
- Digitalis glycoside
- Same as: C22190

[Cross-references]
- CAS: 5355-48-6
- PubChem: 51091877
- LigandBox: D07556
- J-GLOBAL: J15.710D
